Candidate Homo sapiens genes, from OCR of the figure and alias matching: A4GALT, JTB, PAEP, RYR1, CDCA8, AGRP

Caption: Diagram of the main pathways targeted by ART-ABPPs in P. falciparum blood-stage trophozoites. The hemoglobin digestion pathway provides the amino acids to support rapid development and growth of the malaria parasite. Glycolysis provides the primary carbon sources and energy supply for the malaria parasites. Rapid glycolytic flux maintains rate-limiting glycolytic intermediates to support nucleotide biosynthesis, lipid biosynthesis, shikimic acid pathway, isoprenoid biosynthesis, and glutaminolysis. Arrows indicate metabolic steps, with multiple arrows showing various intervening steps not shown; dotted arrows indicate biochemical transport. CRT, chloroquine resistance; DHAP, dihydroxyacetone phosphate; ER, endoplasmic reticulum; G3PDH, glyceraldehyde 3 phosphate dehydrogenase; HK, hexokinase; LDH, lactate dehydrogenase; MDR, multidrug resistance pump; P, phosphate; PEP, phosphoenolpyruvate; PFK, phosphofructokinase; PGI, glucose-6-phosphate isomerase; PGK, phosphoglycerate kinase; PK, pyruvate kinase; PPP, pentose phosphate pathway; PRPP, phosphoribosyl pyrophosphate; TPI, triosephosphate isomerase. *Proteins detected and identified by ART-ABPPs. Modified from refs. and .
Paper: Artemisinin activity-based probes identify multiple molecular targets within the asexual stage of the malaria parasites Plasmodium falciparum 3D7. Hanafy M. Ismail, et al. Proc Natl Acad Sci U S A. 2016 Feb 23;113(8):2080-2085. PMC4776496, SF4
Pathway figure: Diagram of the main pathways targeted by ART-ABPPs in P
